MNXR161370: Phospholipid: diacylglycerol acyltransferase (16:1(9Z)/16:1(9Z)/18:3(6Z,9Z,12Z))

Reaction: 1-22:6(4Z,7Z,10Z,13Z,16Z,19Z)-2-lysophosphatidylethanolamine (MNXM1091658) + Triacylglycerol (16:1(9Z)/16:1(9Z)/18:3(6Z,9Z,12Z)) (MNXM1094198) = Phosphatidylethanolamine(22:6(4Z,7Z,10Z,13Z,16Z,19Z)/18:3(6Z,9Z,12Z)) (MNXM1093918) + 1,2-Diacyl-sn-glycerol (dihexadec-9-enoyl, n-C16:1) (MNXM3774)
Not balanced or not checked.
Compounds:
- 1-22:6(4Z,7Z,10Z,13Z,16Z,19Z)-2-lysophosphatidylethanolamine (MNXM1091658; biggM:1agpe226)
- Triacylglycerol (16:1(9Z)/16:1(9Z)/18:3(6Z,9Z,12Z)) (MNXM1094198; biggM:tag1619Z1619Z183n6)
- Phosphatidylethanolamine(22:6(4Z,7Z,10Z,13Z,16Z,19Z)/18:3(6Z,9Z,12Z)) (MNXM1093918; biggM:pe226n3183n6)
- 1,2-Diacyl-sn-glycerol (dihexadec-9-enoyl, n-C16:1) (MNXM3774; biggM:12dgr161), C35H64O5, charge 0, SMILES CCCCCCC=CCCCCCCCC(=O)OCC(CO)OC(=O)CCCCCCCC=CCCCCCC

The same reaction in each source database:
- BiGG PLDAGAT_HDE_HDE_GLNA_PE_16_c (Phospholipid: diacylglycerol acyltransferase (16:1(9Z)/16:1(9Z)/18:3(6Z,9Z,12Z))): 1-22:6(4Z,7Z,10Z,13Z,16Z,19Z)-2-lysophosphatidylethanolamine + Triacylglycerol (16:1(9Z)/16:1(9Z)/18:3(6Z,9Z,12Z)) = 1,2-Diacyl-sn-glycerol (dihexadec-9-enoyl, n-C16:1) + Phosphatidylethanolamine(22:6(4Z,7Z,10Z,13Z,16Z,19Z)/18:3(6Z,9Z,12Z))
